MNXR117723: 3-ketosteroid 9alpha-monooxygenase

Reaction: 9alpha-hydroxy-3-oxochol-4-en-22-oyl-CoA (MNXM15119) + 2 an oxidized ferredoxin [iron-sulfur] cluster (MNXM178) + H2O (WATER) = 2 a reduced ferredoxin [iron-sulfur] cluster (MNXM169) + 2 H(+) (MNXM1) + 3-oxochol-4-en-22-oyl-CoA (MNXM6835) + O2 (MNXM735438)
Mass and charge balanced.
EC numbers: 1.14.15.30 (3-ketosteroid 9alpha-monooxygenase)

The same reaction in each source database:
- MetaCyc RXN-12738: 3-oxo-23,24-bisnorchol-4-en-22-oyl-CoA + dioxygen + 2 a reduced ferredoxin [iron-sulfur] cluster + 2 H+ => 9alpha-hydroxy-androst-4-en-3-one-17-propanoyl-CoA + 2 an oxidized ferredoxin [iron-sulfur] cluster + H2O
